# HAUS augmin-like complex subunit 8
KEGG ortholog K16591
Symbol: HAUS8

Functional classification:
KEGG Orthology (KO) > Brite Hierarchies > Protein families: genetic information processing > Chromosome and associated proteins
Chromosome and associated proteins > Eukaryotic type > Centrosome formation proteins > Augmin complex

Genes in model organisms:
Homo sapiens (human): HAUS8
Mus musculus (house mouse): Haus8
Rattus norvegicus (rat): Haus8l1, Haus8
Danio rerio (zebrafish): haus8

References:
Uehara R et al. The augmin complex plays a critical role in spindle microtubule generation for mitotic progression and cytokinesis in human cells. Proc Natl Acad Sci U S A 106:6998-7003 (2009) PMID:19369198
